Transducin-like enhancer protein 2
Homo sapiens, CORUM

TLE2 dimer has no DNA-binding ability but can be recuited to specific DNA sites through interaction with DNA-binding proteins.

Synonyms: TLE2 homodimer
Functions: protein binding; nucleus; negative regulation of DNA-templated transcription
Purification: pull down
Reference: PMID 9874198

Subunits (1):
- TLE2 (TLE family member 2, transcriptional corepressor): Transducin-like enhancer protein 2; 2 copies
